MNXR154499: 1-Octadecanoyl-sn-glycerol-3-phosphate O-acyltransferase (C22:6(4Z,7Z,10Z,13Z,16Z,19Z)) (CoA Substrate)

Reaction: 1-octadecanoyl-2-4,7,10,13,16,19-docosahexaenoyl-sn-glycerol-3-phosphate (MNXM1093552) + CoA (MNXM727276) = (4Z,7Z,10Z,13Z,16Z,19Z)-docosahexaenoyl-CoA (MNXM1104405) + 1-octadecanoyl-sn-glycero-3-phosphate (MNXM734212)
Not balanced or not checked.
Compounds:
- 1-octadecanoyl-2-4,7,10,13,16,19-docosahexaenoyl-sn-glycerol-3-phosphate (MNXM1093552; biggM:pa180226n3)
- CoA (MNXM727276; chebi:57287), C21H32N7O16P3S, charge -4, SMILES CC(C)(COP(=O)([O-])OP(=O)([O-])OC[C@H]1O[C@@H](N2C=NC3=C2N=CN=C3N)[C@H](O)[C@@H]1OP(=O)([O-])[O-])[C@@H](O)C(=O)NCCC(=O)NCCS
- (4Z,7Z,10Z,13Z,16Z,19Z)-docosahexaenoyl-CoA (MNXM1104405; chebi:74298), C43H62N7O17P3S, charge -4, SMILES CC/C=C\C/C=C\C/C=C\C/C=C\C/C=C\C/C=C\CCC(=O)SCCNC(=O)CCNC(=O)[C@H](O)C(C)(C)COP(=O)([O-])OP(=O)([O-])OC[C@H]1O[C@@H](N2C=NC3=C2N=CN=C3N)[C@H](O)[C@@H]1OP(=O)([O-])[O-]
- 1-octadecanoyl-sn-glycero-3-phosphate (MNXM734212; chebi:74565), C21H41O7P, charge -2, SMILES CCCCCCCCCCCCCCCCCC(=O)OC[C@@H](O)COP(=O)([O-])[O-]

The same reaction in each source database:
- BiGG AGPATCOA_STC_DHA_c (1-Octadecanoyl-sn-glycerol-3-phosphate O-acyltransferase (C22:6(4Z,7Z,10Z,13Z,16Z,19Z)) (CoA Substrate)): Coenzyme A + 1-octadecanoyl-2-4,7,10,13,16,19-docosahexaenoyl-sn-glycerol-3-phosphate = 1-octadecanoyl-sn-glycerol 3-phosphate + Cervonyl coenzyme A
